MNXR202363: reaction in the MetaNetX namespace

Reaction: L-seryl-[protein] (MNXM1091328) + ADP-L-glycero-beta-D-manno-heptose (MNXM1108522) = O-(L-glycero-alpha-D-manno-heptosyl)-L-seryl-[protein] (MNXM1563413) + ADP (MNXM40333)
Not balanced or not checked.
Compounds:
- L-seryl-[protein] (MNXM1091328; rheaG:9863)
- ADP-L-glycero-beta-D-manno-heptose (MNXM1108522; chebi:61506), C17H25N5O16P2, charge -2, SMILES NC1=C2N=CN([C@@H]3O[C@H](COP(=O)([O-])OP(=O)([O-])O[C@@H]4O[C@H]([C@@H](O)CO)[C@@H](O)[C@H](O)[C@@H]4O)[C@@H](O)[C@H]3O)C2=NC=N1
- O-(L-glycero-alpha-D-manno-heptosyl)-L-seryl-[protein] (MNXM1563413; rheaG:18606)
- ADP (MNXM40333; chebi:456216), C10H12N5O10P2, charge -3, SMILES NC1=NC=NC2=C1N=CN2[C@@H]1O[C@H](COP(=O)([O-])OP(=O)([O-])[O-])[C@@H](O)[C@H]1O

The same reaction in each source database:
- Rhea 75907: ADP-L-glycero-beta-D-manno-heptose + L-seryl-[protein] = O-(L-glycero-alpha-D-manno-heptosyl)-L-seryl-[protein] + ADP + H(+)
